Organism: Homo sapiens
Source: CellChatDB v2

Ligand -> receptor pairs (+ joins subunits):
- AVP -> AVPR2 (secreted signaling; KEGG: hsa04080)
- AVP -> AVPR1A (secreted signaling; KEGG: hsa04080)
- AVP -> AVPR1B (secreted signaling; KEGG: hsa04080)

Ligand-side genes: AVP (Vasopressin-neurophysin 2-copeptin)
Receptor genes: AVPR1A (Vasopressin V1a receptor); AVPR1B (Vasopressin V1b receptor); AVPR2 (Vasopressin V2 receptor)

Signalling family: AVP signalling